MNXR179051: TRANS-RXNAVI-27988.ce.brachyexp.DUTP_DUTP

Reaction: PMF [side 1] + dUTP [side 1] = PMF [side 2] + dUTP [side 2]
Mass and charge balanced. Transport between compartments.
Compounds:
- PMF (MNXM01; mnx:PMF), H, charge 1, SMILES [H+]
- dUTP (MNXM452; chebi:61555), C9H11N2O14P3, charge -4, SMILES O=C1C=CN([C@H]2C[C@H](O)[C@@H](COP(=O)([O-])OP(=O)([O-])OP(=O)([O-])[O-])O2)C(=O)N1

The same reaction in each source database:
- ModelSEED rxn29866 (TRANS-RXNAVI-27988.ce.brachyexp.DUTP_DUTP): H+ [outside] + dUTP [outside] = H+ [inside] + dUTP [inside]
